LYST (Homo sapiens): relations recorded in Comparative Toxicogenomics Database
Pathway Commons computed the links between genes from records about chemicals. Many just mean that two genes share a chemical or a treatment in the cited papers.

LYST has its expression controlled by NOG [PMID 27188386].
LYST is affected by (-)-epigallocatechin 3-gallate [PMID 22079256]; 1,1,1-Trichloro-2-(o-chlorophenyl)-2-(p-chlorophenyl)ethane [PMID 18204070]; 17beta-estradiol [PMID 31614463]; 2,3,7,8-tetrachlorodibenzodioxine [PMID 22574217]; BKM120 [PMID 36139627]; CGP 52608 [PMID 28238834]; FR900359 [PMID 37730182]; N(alpha)-methyl-L-tryptophan [PMID 31054353]; Resveratrol [PMID 23557933]; acrylamide [PMID 32763439]; aflatoxin B1 [PMID 30157460]; all-trans-retinoic acid [PMID 23724009, 33167477]; amphotericin B [PMID 28534445]; aristolochic acid A [PMID 33212167]; benzo[a]pyrene [PMID 27901495, 30453624]; bisphenol A [PMID 29097150, 29275510, 31601247, 35598803]; cisplatin [PMID 27392435]; crocidolite asbestos [PMID 18687144]; diethylstilbestrol [PMID 36621641]; divanadium pentaoxide [PMID 17459161]; dorsomorphin [PMID 27188386]; doxorubicin [PMID 29803840]; ethyl methanesulfonate [PMID 23649840]; fulvestrant [PMID 31601247]; ivermectin [PMID 32959892].
LYST is affected by melphalan [PMID 22363485]; methyl methanesulfonate [PMID 23649840]; nickel atom [PMID 23195993]; phenobarbital [PMID 19159669]; potassium chromate [PMID 22079256]; sotorasib [PMID 36139627]; testosterone [PMID 21669218, 33359661]; trametinib [PMID 36139627]; trichostatin A [PMID 24935251, 26272509, 27188386, 28542535]; urethane [PMID 28818685]; valproic acid [PMID 23179753, 24383497, 25979313, 26272509, 27188386, 28001369 and 1 more].
LYST is in a complex with RORA.